Air Pollutants (part 13 of 49)
Mus musculus, Comparative Toxicogenomics Database, MeSH D000393

- [Air Pollutants results in increased abundance of Particulate Matter] which results in increased expression of DUSP5 mRNA (PMID 36008994)
- [Air Pollutants results in increased abundance of Particulate Matter] which results in increased expression of DUSP7 mRNA (PMID 32579111)
- [Air Pollutants results in increased abundance of [Ozone co-treated with Soot]] which results in decreased expression of DUSP8 mRNA (PMID 34911549)
- [Air Pollutants results in increased abundance of Ozone] which results in decreased expression of DUSP8 mRNA (PMID 34911549)
- [Air Pollutants results in increased abundance of Particulate Matter] which results in increased expression of DUSP8 mRNA (PMID 32579111)
- [Air Pollutants results in increased abundance of [Ozone co-treated with Soot]] which results in increased expression of DUT mRNA (PMID 34911549)
- [Air Pollutants results in increased abundance of Ozone] which results in increased expression of DUT mRNA (PMID 34911549)
- [Air Pollutants results in increased abundance of Particulate Matter] which results in increased expression of DVL3 mRNA (PMID 32579111)
- [Air Pollutants results in increased abundance of Particulate Matter] which results in increased expression of DYM mRNA (PMID 32579111)
- [Air Pollutants results in increased abundance of Particulate Matter] which results in increased expression of DYNC1H1 mRNA (PMID 32579111)
- [Air Pollutants results in increased abundance of Particulate Matter] which results in decreased expression of DYNC1LI2 mRNA (PMID 29883952)
- [Air Pollutants results in increased abundance of [Ozone co-treated with Soot]] which results in increased expression of DYNC2H1 mRNA (PMID 34911549)
- [Air Pollutants results in increased abundance of [Ozone co-treated with Soot]] which results in increased expression of DYNLRB2 mRNA (PMID 34911549)
- [Air Pollutants results in increased abundance of [Ozone co-treated with Soot]] which results in increased expression of DYNLT1F mRNA (PMID 34911549)
- [Air Pollutants results in increased abundance of [Ozone co-treated with Soot]] which results in increased expression of DYNLT2B mRNA (PMID 34911549)
- [Air Pollutants results in increased abundance of Soot] which results in increased expression of DYNLT3 mRNA (PMID 34911549)
- [Air Pollutants results in increased abundance of Particulate Matter] which results in increased expression of DYRK1B mRNA (PMID 32579111)
- [Air Pollutants results in increased abundance of [Ozone co-treated with Soot]] which results in decreased expression of DYRK2 mRNA (PMID 34911549)
- [Air Pollutants results in increased abundance of [Ozone co-treated with Soot]] which results in increased expression of DYRK3 mRNA (PMID 34911549)
- [Air Pollutants results in increased abundance of Particulate Matter] which results in increased expression of DYSF mRNA (PMID 34356074)
- [Air Pollutants results in increased abundance of [Ozone co-treated with Soot]] which results in decreased expression of DZANK1 mRNA (PMID 34911549)
- [Air Pollutants results in increased abundance of [Ozone co-treated with Soot]] which results in increased expression of DZIP3 mRNA (PMID 34911549)
- [Air Pollutants results in increased abundance of [Ozone co-treated with Soot]] which results in increased expression of E2F1 mRNA (PMID 34911549)
- [Air Pollutants results in increased abundance of Ozone] which results in increased expression of E2F1 mRNA (PMID 34911549)
- [Air Pollutants results in increased abundance of [Ozone co-treated with Soot]] which results in increased expression of E2F3 mRNA (PMID 34911549)
- [Air Pollutants results in increased abundance of Ozone] which results in increased expression of E2F3 mRNA (PMID 34911549)
- [Air Pollutants results in increased abundance of [Ozone co-treated with Soot]] which results in increased expression of E2F7 mRNA (PMID 34911549)
- [Air Pollutants results in increased abundance of Ozone] which results in increased expression of E2F7 mRNA (PMID 27106289, 34911549)
- [Air Pollutants results in increased abundance of [Ozone co-treated with Soot]] which results in increased expression of E2F8 mRNA (PMID 34911549)
- [Air Pollutants results in increased abundance of Ozone] which results in increased expression of E2F8 mRNA (PMID 27106289, 34911549)
- [Air Pollutants results in increased abundance of Particulate Matter] which results in decreased expression of E2F8 mRNA (PMID 36008994)
- [Air Pollutants results in increased abundance of Particulate Matter] which results in decreased expression of E4F1 mRNA (PMID 29883952)
- [Air Pollutants results in increased abundance of [Ozone co-treated with Soot]] which results in decreased expression of EAR1 mRNA (PMID 34911549)
- [Air Pollutants results in increased abundance of Ozone] which results in decreased expression of EAR1 mRNA (PMID 24381131, 34911549)
- [Air Pollutants results in increased abundance of [Ozone co-treated with Soot]] which results in decreased expression of EAR2 mRNA (PMID 34911549)
- [Air Pollutants results in increased abundance of Ozone] which results in decreased expression of EAR2 mRNA (PMID 24381131)
- [Air Pollutants results in increased abundance of Ozone] which results in decreased expression of EAR3 mRNA (PMID 24381131)
- [Air Pollutants results in increased abundance of [Ozone co-treated with Soot]] which results in increased expression of EAR6 mRNA (PMID 34911549)
- [Air Pollutants results in increased abundance of Ozone] which results in increased expression of EAR6 mRNA (PMID 34911549)
- [Air Pollutants results in increased abundance of Particulate Matter] which results in increased expression of EBAG9 mRNA (PMID 29883952, 32579111)
- [Air Pollutants results in increased abundance of [Ozone co-treated with Soot]] which results in decreased expression of EBF1 mRNA (PMID 34911549)
- [Air Pollutants results in increased abundance of Ozone] which results in decreased expression of EBF1 mRNA (PMID 34911549)
- [Air Pollutants results in increased abundance of [Ozone co-treated with Soot]] which results in decreased expression of EBF3 mRNA (PMID 34911549)
- [Air Pollutants results in increased abundance of Ozone] which results in increased expression of EBF3 mRNA (PMID 27106289)
- [Air Pollutants results in increased abundance of [Ozone co-treated with Soot]] which results in decreased expression of EBF4 mRNA (PMID 34911549)
- [Air Pollutants results in increased abundance of Ozone] which results in decreased expression of EBF4 mRNA (PMID 34911549)
- [Air Pollutants results in increased abundance of Ozone] which results in decreased expression of EBI3 mRNA (PMID 34911549)
- [Air Pollutants results in increased abundance of [Ozone co-treated with Soot]] which results in increased expression of EBP mRNA (PMID 34911549)
- [Air Pollutants results in increased abundance of Ozone] which results in increased expression of ECE2 mRNA (PMID 34911549)
- [Air Pollutants results in increased abundance of Particulate Matter] which results in increased expression of ECHS1 mRNA (PMID 32579111)
- [Air Pollutants results in increased abundance of Ozone] which results in decreased expression of ECM1 mRNA (PMID 34911549)
- [Air Pollutants results in increased abundance of [Ozone co-treated with Soot]] which results in decreased expression of ECM2 mRNA (PMID 34911549)
- [Air Pollutants results in increased abundance of Ozone] which results in decreased expression of ECM2 mRNA (PMID 27106289, 34911549)
- [Air Pollutants results in increased abundance of Particulate Matter] which results in increased expression of ECRG4 mRNA (PMID 32579111)
- [Air Pollutants results in increased abundance of Particulate Matter] which results in decreased expression of ECSCR mRNA (PMID 29883952)
- [Air Pollutants results in increased abundance of [Ozone co-treated with Soot]] which results in increased expression of ECT2 mRNA (PMID 34911549)
- [Air Pollutants results in increased abundance of Ozone] which results in increased expression of ECT2 mRNA (PMID 24381131, 27106289, 34911549)
- [Air Pollutants results in increased abundance of Particulate Matter] which results in decreased expression of ECT2 mRNA (PMID 36008994)
- [Air Pollutants results in increased abundance of Ozone] which results in decreased expression of ECT2L mRNA (PMID 34911549)
- [Air Pollutants results in increased abundance of [Ozone co-treated with Soot]] which results in decreased expression of EDA2R mRNA (PMID 34911549)
- [Air Pollutants results in increased abundance of Particulate Matter] which results in increased expression of EDA2R mRNA (PMID 36008994)
- [Air Pollutants results in increased abundance of [Ozone co-treated with Soot]] which results in decreased expression of EDARADD mRNA (PMID 34911549)
- [Air Pollutants results in increased abundance of [Ozone co-treated with Soot]] which results in decreased expression of EDC3 mRNA (PMID 34911549)
- [Air Pollutants results in increased abundance of Particulate Matter] which results in increased expression of EDC4 mRNA (PMID 32579111)
- [Air Pollutants results in increased abundance of Particulate Matter] which results in decreased expression of EDEM1 mRNA (PMID 29883952)
- [Air Pollutants results in increased abundance of [Ozone co-treated with Soot]] which results in decreased expression of EDIL3 mRNA (PMID 34911549)
- [Air Pollutants results in increased abundance of Ozone] which results in decreased expression of EDIL3 mRNA (PMID 27106289)
- [Air Pollutants results in increased abundance of [Ozone co-treated with Soot]] which results in decreased expression of EDN1 mRNA (PMID 34911549)
- [Air Pollutants results in increased abundance of Particulate Matter] which results in increased expression of EDN1 mRNA (PMID 36008994)
- [Air Pollutants results in increased abundance of [Ozone co-treated with Soot]] which results in decreased expression of EDNRA mRNA (PMID 34911549)
- [Air Pollutants results in increased abundance of [Ozone co-treated with Soot]] which results in decreased expression of EDNRB mRNA (PMID 34911549)
- [Air Pollutants results in increased abundance of Ozone] which results in decreased expression of EDNRB mRNA (PMID 27106289, 34911549)
- [Air Pollutants results in increased abundance of Ozone] which results in increased expression of EEA1 mRNA (PMID 27106289)
- [Air Pollutants results in increased abundance of [Ozone co-treated with Soot]] which results in increased expression of EED mRNA (PMID 34911549)
- [Air Pollutants results in increased abundance of Ozone] which results in increased expression of EED mRNA (PMID 34911549)
- [Air Pollutants results in increased abundance of Soot] which results in increased expression of EED mRNA (PMID 34911549)
- [Air Pollutants results in increased abundance of Particulate Matter] which results in increased expression of EEF1A1 mRNA (PMID 32579111)
- [Air Pollutants results in increased abundance of Particulate Matter] which results in increased expression of EEF1A2 mRNA (PMID 32579111)
- [Air Pollutants results in increased abundance of Particulate Matter] which results in increased expression of EEF1AKMT1 mRNA (PMID 32579111)
- [Air Pollutants results in increased abundance of Particulate Matter] which results in decreased expression of EEF1D mRNA (PMID 29883952)
- [Air Pollutants results in increased abundance of [Ozone co-treated with Soot]] which results in increased expression of EEF1E1 mRNA (PMID 34911549)
- [Air Pollutants results in increased abundance of Particulate Matter] which results in increased expression of EEF1E1 mRNA (PMID 32579111)
- [Air Pollutants results in increased abundance of Particulate Matter] which results in increased expression of EEF2K mRNA (PMID 32579111)
- [Air Pollutants results in increased abundance of Particulate Matter] which results in increased expression of EEIG1 mRNA (PMID 32579111)
- [Air Pollutants results in increased abundance of [Ozone co-treated with Soot]] which results in increased expression of EFCAB10 mRNA (PMID 34911549)
- [Air Pollutants results in increased abundance of [Ozone co-treated with Soot]] which results in increased expression of EFCAB11 mRNA (PMID 34911549)
- [Air Pollutants results in increased abundance of Ozone] which results in increased expression of EFCAB11 mRNA (PMID 34911549)
- [Air Pollutants results in increased abundance of [Ozone co-treated with Soot]] which results in decreased expression of EFCAB2 mRNA (PMID 34911549)
- [Air Pollutants results in increased abundance of Ozone] which results in decreased expression of EFCAB2 mRNA (PMID 34911549)
- [Air Pollutants results in increased abundance of [Ozone co-treated with Soot]] which results in decreased expression of EFCC1 mRNA (PMID 34911549)
- [Air Pollutants results in increased abundance of Ozone] which results in decreased expression of EFCC1 mRNA (PMID 34911549)
- [Air Pollutants results in increased abundance of Particulate Matter] which results in increased expression of EFCC1 mRNA (PMID 29883952)
- [Air Pollutants results in increased abundance of Ozone] which results in decreased expression of EFEMP1 mRNA (PMID 34911549)
- [Air Pollutants results in increased abundance of [Ozone co-treated with Soot]] which results in increased expression of EFHC1 mRNA (PMID 34911549)
- [Air Pollutants results in increased abundance of [Ozone co-treated with Soot]] which results in increased expression of EFHC2 mRNA (PMID 34911549)
- [Air Pollutants results in increased abundance of Ozone] which results in increased expression of EFNA3 mRNA (PMID 34911549)
- [Air Pollutants results in increased abundance of Particulate Matter] which results in decreased expression of EFNA3 mRNA (PMID 32780721)
- [Air Pollutants results in increased abundance of [Ozone co-treated with Soot]] which results in increased expression of EFNA4 mRNA (PMID 34911549)
- [Air Pollutants results in increased abundance of Ozone] which results in increased expression of EFNA4 mRNA (PMID 34911549)
- [Air Pollutants results in increased abundance of [Ozone co-treated with Soot]] which results in decreased expression of EFNB1 mRNA (PMID 34911549)
- [Air Pollutants results in increased abundance of Ozone] which results in decreased expression of EFNB1 mRNA (PMID 34911549)
- [Air Pollutants results in increased abundance of [Ozone co-treated with Soot]] which results in decreased expression of EFNB2 mRNA (PMID 34911549)
- [Air Pollutants results in increased abundance of Ozone] which results in decreased expression of EFNB2 mRNA (PMID 34911549)
- [Air Pollutants results in increased abundance of Particulate Matter] which results in decreased expression of EFS mRNA (PMID 29883952)
- [Air Pollutants results in increased abundance of [Ozone co-treated with Soot]] which results in increased expression of EFTUD2 mRNA (PMID 34911549)
- [Air Pollutants results in increased abundance of [Ozone co-treated with Soot]] which results in increased expression of EGFL6 mRNA (PMID 34911549)
- [Air Pollutants results in increased abundance of Ozone] which results in increased expression of EGFL6 mRNA (PMID 34911549)
- [Air Pollutants results in increased abundance of Particulate Matter] which affects the expression of EGFL6 mRNA (PMID 32636363)
- [Air Pollutants results in increased abundance of [Ozone co-treated with Soot]] which results in decreased expression of EGFL7 mRNA (PMID 34911549)
- [Air Pollutants results in increased abundance of Ozone] which results in decreased expression of EGFL7 mRNA (PMID 34911549)
- [Air Pollutants results in increased abundance of [Ozone co-treated with Soot]] which results in decreased expression of EGFLAM mRNA (PMID 34911549)
- [Air Pollutants results in increased abundance of [Ozone co-treated with Soot]] which results in decreased expression of EGFR mRNA (PMID 34911549)
- [Air Pollutants results in increased abundance of Particulate Matter] which results in decreased expression of EGLN3 mRNA (PMID 36008994)
- [Air Pollutants results in increased abundance of Particulate Matter] which results in increased expression of EGLN3 mRNA (PMID 32780721)
- [Air Pollutants results in increased abundance of Particulate Matter] which results in decreased expression of EGR1 mRNA (PMID 39002939)
- [Air Pollutants results in increased abundance of Ozone] which results in increased expression of EGR2 mRNA (PMID 34911549)
- [Air Pollutants results in increased abundance of Particulate Matter] which results in increased expression of EGR2 mRNA (PMID 36008994)
- [Air Pollutants results in increased abundance of Particulate Matter] which results in increased expression of EHD1 mRNA (PMID 36008994)
- [Air Pollutants results in increased abundance of [Ozone co-treated with Soot]] which results in decreased expression of EHD3 mRNA (PMID 34911549)
- [Air Pollutants results in increased abundance of [Ozone co-treated with Soot]] which results in decreased expression of EHD4 mRNA (PMID 34911549)
- [Air Pollutants results in increased abundance of Ozone] which results in decreased expression of EHD4 mRNA (PMID 34911549)
- [Air Pollutants results in increased abundance of Soot] which results in increased expression of EHF mRNA (PMID 34911549)
- [Air Pollutants results in increased abundance of [Ozone co-treated with Soot]] which results in increased expression of EIF1AX mRNA (PMID 34911549)
- [Air Pollutants results in increased abundance of Ozone] which results in increased expression of EIF1AX mRNA (PMID 34911549)
- [Air Pollutants results in increased abundance of Particulate Matter] which results in increased expression of EIF2AK2 mRNA (PMID 29883952)
- [Air Pollutants results in increased abundance of Particulate Matter] which results in increased expression of EIF2AK4 mRNA (PMID 32579111)
- [Air Pollutants results in increased abundance of [Ozone co-treated with Soot]] which results in increased expression of EIF2B1 mRNA (PMID 34911549)
- [Air Pollutants results in increased abundance of Particulate Matter] which results in increased expression of EIF2S3X mRNA (PMID 39180775)
- [Air Pollutants results in increased abundance of Particulate Matter] which results in decreased expression of EIF2S3Y mRNA (PMID 39002939)
- [Air Pollutants results in increased abundance of [Ozone co-treated with Soot]] which results in increased expression of EIF4A1 mRNA (PMID 34911549)
- [Air Pollutants results in increased abundance of Particulate Matter] which results in increased expression of EIF4A2 mRNA (PMID 32579111)
- [Air Pollutants results in increased abundance of Particulate Matter] which results in increased expression of EIF4E3 mRNA (PMID 29883952)
- [Air Pollutants results in increased abundance of Particulate Matter] which results in increased expression of EIF4G1 mRNA (PMID 32579111)
- [Air Pollutants results in increased abundance of Ozone] which results in decreased expression of EIF4G3 mRNA (PMID 34911549)
- [Air Pollutants results in increased abundance of Particulate Matter] which results in increased expression of EIF5 mRNA (PMID 29883952, 32579111)
- [Air Pollutants results in increased abundance of Ozone] which results in increased expression of EIF5A2 mRNA (PMID 34911549)
- [Air Pollutants results in increased abundance of [Ozone co-treated with Soot]] which results in decreased expression of ELAC1 mRNA (PMID 34911549)
- [Air Pollutants results in increased abundance of Ozone] which results in decreased expression of ELAVL3 mRNA (PMID 27106289)
- [Air Pollutants results in increased abundance of Ozone] which results in increased expression of ELAVL3 mRNA (PMID 27106289)
- [Air Pollutants results in increased abundance of Particulate Matter] which results in increased expression of ELAVL4 mRNA (PMID 39002939)
- [Air Pollutants results in increased abundance of Particulate Matter] which results in increased expression of ELFN2 mRNA (PMID 32579111)
- [Air Pollutants results in increased abundance of Ozone] which results in decreased expression of ELK4 mRNA (PMID 34911549)
- [Air Pollutants results in increased abundance of Particulate Matter] which results in increased expression of ELL mRNA (PMID 32579111)
- [Air Pollutants results in increased abundance of Particulate Matter] which results in increased expression of ELL2 mRNA (PMID 36008994)
- [Air Pollutants results in increased abundance of Particulate Matter] which results in increased expression of ELL3 mRNA (PMID 32579111)
- [Air Pollutants results in increased abundance of [Ozone co-treated with Soot]] which results in decreased expression of ELMO1 mRNA (PMID 34911549)
- [Air Pollutants results in increased abundance of [Ozone co-treated with Soot]] which results in increased expression of ELN mRNA (PMID 34911549)
- [Air Pollutants results in increased abundance of Ozone] which results in increased expression of ELN mRNA (PMID 34911549)
- [Air Pollutants results in increased abundance of [Ozone co-treated with Soot]] which results in increased expression of ELOB mRNA (PMID 34911549)
- [Air Pollutants results in increased abundance of [Ozone co-treated with Soot]] which results in increased expression of ELOF1 mRNA (PMID 34911549)
- [Air Pollutants results in increased abundance of Ozone] which results in increased expression of ELOVL1 mRNA (PMID 34911549)
- [Air Pollutants results in increased abundance of Particulate Matter] which results in decreased expression of ELOVL3 mRNA (PMID 24886175, 36858098)
- [Air Pollutants results in increased abundance of Particulate Matter] which results in decreased expression of ELOVL6 mRNA (PMID 32780721)
- [Air Pollutants results in increased abundance of [Ozone co-treated with Soot]] which results in increased expression of ELOVL7 mRNA (PMID 34911549)
- [Air Pollutants results in increased abundance of Ozone] which results in decreased expression of ELTD1 mRNA (PMID 27106289)
- [Air Pollutants results in increased abundance of Particulate Matter] which results in increased expression of EMC2 mRNA (PMID 32579111)
- [Air Pollutants results in increased abundance of Particulate Matter] which results in increased expression of EMC7 mRNA (PMID 32579111)
- [Air Pollutants results in increased abundance of [Ozone co-treated with Soot]] which results in increased expression of EMC8 mRNA (PMID 34911549)
- [Air Pollutants results in increased abundance of [Ozone co-treated with Soot]] which results in decreased expression of EMCN mRNA (PMID 34911549)
- [Air Pollutants results in increased abundance of Ozone] which results in decreased expression of EMCN mRNA (PMID 34911549)
- [Air Pollutants results in increased abundance of [Ozone co-treated with Soot]] which results in increased expression of EME1 mRNA (PMID 34911549)
- [Air Pollutants results in increased abundance of Ozone] which results in increased expression of EME1 mRNA (PMID 34911549)
- [Air Pollutants results in increased abundance of [Ozone co-treated with Soot]] which results in decreased expression of EMID1 mRNA (PMID 34911549)
- [Air Pollutants results in increased abundance of Soot] which results in decreased expression of EMID1 mRNA (PMID 34911549)
- [Air Pollutants results in increased abundance of Ozone] which results in increased expression of EMILIN1 mRNA (PMID 34911549)
- [Air Pollutants results in increased abundance of Ozone] which results in decreased expression of EML1 mRNA (PMID 34911549)
- [Air Pollutants results in increased abundance of [Ozone co-treated with Soot]] which results in decreased expression of EML3 mRNA (PMID 34911549)
- [Air Pollutants results in increased abundance of [Ozone co-treated with Soot]] which results in decreased expression of EML6 mRNA (PMID 34911549)
- [Air Pollutants results in increased abundance of Particulate Matter] which results in decreased expression of EMP3 mRNA (PMID 32780721)
- [Air Pollutants results in increased abundance of Particulate Matter] which results in increased expression of ENAH mRNA (PMID 30682754)
- [Air Pollutants results in increased abundance of Ozone] which results in increased expression of ENC1 mRNA (PMID 27106289)
- [Air Pollutants results in increased abundance of [Ozone co-treated with Soot]] which results in decreased expression of ENDOG mRNA (PMID 34911549)
- [Air Pollutants results in increased abundance of Ozone] which results in decreased expression of ENDOG mRNA (PMID 34911549)
- [Air Pollutants results in increased abundance of [Ozone co-treated with Soot]] which results in decreased expression of ENDOU mRNA (PMID 34911549)
- [Air Pollutants results in increased abundance of Ozone] which results in decreased expression of ENDOU mRNA (PMID 34911549)
- [Air Pollutants results in increased abundance of [Ozone co-treated with Soot]] which results in decreased expression of ENG mRNA (PMID 34911549)
- [Air Pollutants results in increased abundance of Ozone] which results in decreased expression of ENG mRNA (PMID 34911549)
- [Air Pollutants results in increased abundance of [Ozone co-treated with Soot]] which results in decreased expression of ENHO mRNA (PMID 34911549)
- [Air Pollutants results in increased abundance of Ozone] which results in decreased expression of ENHO mRNA (PMID 34911549)
- [Air Pollutants results in increased abundance of [Ozone co-treated with Soot]] which results in increased expression of ENKD1 mRNA (PMID 34911549)
- [Air Pollutants results in increased abundance of [Ozone co-treated with Soot]] which results in increased expression of ENKUR mRNA (PMID 34911549)
- [Air Pollutants results in increased abundance of [Ozone co-treated with Soot]] which results in increased expression of ENO1 mRNA (PMID 34911549)
- [Air Pollutants results in increased abundance of Ozone] which results in increased expression of ENO1 mRNA (PMID 34911549)
- [Air Pollutants results in increased abundance of Particulate Matter] which results in increased expression of ENO3 mRNA (PMID 32780721)
- [Air Pollutants results in increased abundance of [Ozone co-treated with Soot]] which results in decreased expression of ENPEP mRNA (PMID 34911549)
- [Air Pollutants results in increased abundance of [Ozone co-treated with Soot]] which results in increased expression of ENPP1 mRNA (PMID 34911549)
- [Air Pollutants results in increased abundance of Ozone] which results in increased expression of ENPP1 mRNA (PMID 34911549)
- [Air Pollutants results in increased abundance of Particulate Matter] which results in increased expression of ENPP1 mRNA (PMID 32579111)
- [Air Pollutants results in increased abundance of Soot] which results in increased expression of ENPP1 mRNA (PMID 34911549)
- [Air Pollutants results in increased abundance of [Ozone co-treated with Soot]] which results in decreased expression of ENPP2 mRNA (PMID 34911549)
- [Air Pollutants results in increased abundance of Ozone] which results in decreased expression of ENPP2 mRNA (PMID 34911549)
- [Air Pollutants results in increased abundance of Particulate Matter] which results in increased expression of ENPP4 mRNA (PMID 36008994)
- [Air Pollutants results in increased abundance of Ozone] which results in increased expression of ENPP6 mRNA (PMID 27106289)
- [Air Pollutants results in increased abundance of Particulate Matter] which results in increased expression of ENSA mRNA (PMID 32579111)
- [Air Pollutants results in increased abundance of Ozone] which results in decreased expression of ENTHD1 mRNA (PMID 27106289)
- [Air Pollutants results in increased abundance of [Ozone co-treated with Soot]] which results in increased expression of ENTPD7 mRNA (PMID 34911549)
- [Air Pollutants results in increased abundance of Particulate Matter] which results in increased expression of ENTPD7 mRNA (PMID 32579111)
- [Air Pollutants results in increased abundance of Particulate Matter] which results in decreased expression of ENTREP2 mRNA (PMID 29883952)
- [Air Pollutants results in increased abundance of Particulate Matter] which results in increased expression of ENTREP2 mRNA (PMID 32579111)
- [Air Pollutants results in increased abundance of Particulate Matter] which results in decreased expression of ENTREP3 mRNA (PMID 29883952)
- [Air Pollutants results in increased abundance of Particulate Matter] which results in increased expression of ENTREP3 mRNA (PMID 32579111)
- [Air Pollutants results in increased abundance of Ozone] which results in decreased expression of ENY2 mRNA (PMID 34911549)
- [Air Pollutants results in increased abundance of Particulate Matter] promotes the reaction [EP300 protein binds to PER2 gene] (PMID 33241196)
- [Air Pollutants results in increased abundance of Particulate Matter] which results in increased expression of EP300 mRNA (PMID 32579111)
- [Air Pollutants results in increased abundance of [Ozone co-treated with Soot]] which results in decreased expression of EPAS1 mRNA (PMID 34911549)
- [Air Pollutants results in increased abundance of [Ozone co-treated with Soot]] which results in decreased expression of EPB41 mRNA (PMID 34911549)
- [Air Pollutants results in increased abundance of Ozone] which results in decreased expression of EPB41 mRNA (PMID 34911549)
- [Air Pollutants results in increased abundance of Soot] which results in increased expression of EPB41 mRNA (PMID 34911549)
- [Air Pollutants results in increased abundance of Particulate Matter] which results in increased expression of EPB41L1 mRNA (PMID 32579111)
- [Air Pollutants results in increased abundance of [Ozone co-treated with Soot]] which results in decreased expression of EPB41L2 mRNA (PMID 34911549)
- [Air Pollutants results in increased abundance of Particulate Matter] which results in increased expression of EPB41L3 mRNA (PMID 30682754)
- [Air Pollutants results in increased abundance of [Ozone co-treated with Soot]] which results in increased expression of EPB41L5 mRNA (PMID 34911549)
